Pathway figure: Targeting lymphocyte activation through the lymphotoxin and LIGHT pathways
Paper: Targeting lymphocyte activation through the lymphotoxin and LIGHT pathways. Carl F. Ware. Immunol Rev. ;223:186-201. PMC2613484, F3
Text mining of the figure suggests these Homo sapiens genes: LTBR, RELB, VCAM1

Caption: Components in the TNFR1 and LTβR pathways for NF-κB activation. TNFR1 can access TRAF2 to activate the canonical NF-κB pathway RelA(p50/p65) via IκB degradation. This pathway controls many inflammatory genes and p100 synthesis. The LTβR induces both the canonical and the RelB NF-κB pathway via the NIK-IKKα-mediated processing of p100 and activation of p52/ RelB target genes.
